Relations of Homo sapiens PROSER2 in Comparative Toxicogenomics Database, through Pathway Commons
Gene-to-gene relations here were derived automatically, often by joining two papers through a shared chemical. They need not mean that one gene acts on the other.

PROSER2 has its expression controlled by NOG [PMID 27188386].
PROSER2 is affected by FR900359 [PMID 37730182]; N(alpha)-methyl-L-tryptophan [PMID 31054353]; Silver [PMID 26014281, 28959546]; acrolein [PMID 32699268]; alpha-pinene [PMID 32699268]; amiodarone [PMID 19774075]; benzo[a]pyrene [PMID 27901495]; benzo[a]pyrene diol epoxide I [PMID 19150397]; bis(2-ethylhexyl) phthalate [PMID 31163220]; bisphenol A [PMID 31601247]; butan-1-ol [PMID 29432896]; caffeine [PMID 35688186]; calcitriol [PMID 21592394]; copper(II) sulfate [PMID 19549813]; coumarin [PMID 35688186]; cyclosporin A [PMID 20106945, 25562108]; dorsomorphin [PMID 27188386]; entinostat [PMID 26272509, 27188386]; formaldehyde [PMID 20655997]; fulvestrant [PMID 31601247]; hexadecanoic acid [PMID 28073184]; hydrogen peroxide [PMID 20044591]; leflunomide [PMID 24136188, 28988120]; mercury dibromide [PMID 27188386]; ozone [PMID 32699268].
PROSER2 is affected by phenylmercury acetate [PMID 26272509, 27188386]; silicon dioxide [PMID 25895662]; sunitinib [PMID 31533062]; testosterone [PMID 21592394]; urethane [PMID 28818685]; valproic acid [PMID 19101580, 23179753, 25192806, 25979313, 26272509, 27188386 and 2 more]; volatile organic compound [PMID 32699268]; zoledronic acid [PMID 24714768].